# Lercanidipine hydrochloride (JAN/USAN)
KEGG drug D01849
Also called: Cardiovasc (TN)

Properties:
- Formula: C36H41N3O6. HCl
- Exact mass: 647.2762
- Mol weight: 648.18

Efficacy:
- Antihypertensive, Calcium channel blocker

Targets:
- CACNA1-L

Pathways of the targets:
- Calcium signaling pathway (hsa04020)
- Cardiac muscle contraction (hsa04260)
- Adrenergic signaling in cardiomyocytes (hsa04261)
- Vascular smooth muscle contraction (hsa04270)

Metabolism:
- Enzyme: CYP3A

Interactions:
- Drug interaction

Class:
- Cardiovascular agent
- DG01575  Calcium channel blocker
- DG03231  Antihypertensive
- DG01928  Dihydropyridine calcium channel blocker
- Metabolizing enzyme substrate
- DG01633  CYP3A/CYP3A4 substrate

Classification:
- Anatomical Therapeutic Chemical (ATC) classification > C CARDIOVASCULAR SYSTEM > C08 CALCIUM CHANNEL BLOCKERS > C08C SELECTIVE CALCIUM CHANNEL BLOCKERS WITH MAINLY VASCULAR EFFECTS > C08CA Dihydropyridine derivatives > C08CA13 Lercanidipine
- Drug groups > Cardiovascular agent > DG01575  Calcium channel blocker > DG00326  Lercanidipine
- Drug groups > Cardiovascular agent > DG03231  Antihypertensive > DG01928  Dihydropyridine calcium channel blocker > DG00326  Lercanidipine
- Drug groups > Metabolizing enzyme substrate > DG01633  CYP3A/CYP3A4 substrate > DG00326  Lercanidipine
- Target-based classification of drugs > Ion channels > Voltage-gated ion channels > Calcium channels > CACNA1-L
- Drug metabolizing enzymes and transporters [br08309.html] > Drug metabolizing enzymes

Comment:
- Dihydropyridine derivative
- ATC code: C08CA13
- Chemical structure group: DG00326

Cross-references:
- CAS: 132866-11-6
- PubChem: 7848911
- LigandBox: D01849
